dihydroaeruginoic acid synthetase (pchE, PA4226)

Organism: Pseudomonas aeruginosa PAO1
General function: transport, pyochelin biosynthetic process, metabolic process
Specific function: catalytic activity